Heme A biosynthesis in Wolbachia pipientis subsp. Culex pipiens (strain wPip)

Class: Porphyrin-containing compound metabolism

Sub-pathway: heme A from heme O
Step 1 of 1: Heme A synthase, gene ctaA (WP0618), UniProt B3CLF8, EC 1.17.99.9
  Fe(II)-heme o + 2 A + H2O => Fe(II)-heme a + 2 AH2 [RHEA:63388]
  Cofactors: heme b
  Location: Cell membrane; Multi-pass membrane protein
  Function: Catalyzes the conversion of heme O to heme A by two successive hydroxylations of the methyl group at C8. The first hydroxylation forms heme I, the second hydroxylation results in an unstable dihydroxymethyl group, which spontaneously dehydrates, resulting in the formyl group of heme A.
  Evidence for the pathway: by sequence model
